MNXR192536: reaction in the MetaNetX namespace

Reaction: FMN-N5-peroxide + uracil = (Z)-3-ureidoacrylate + FMN-N(5)-oxide
Mass and charge balanced.

The same reaction in each source database:
- MetaCyc RXN-20707: uracil + FMN-N5-peroxide => (Z)-3-ureidoacrylate + FMN-N5-oxide
